Organism: Cereibacter sphaeroides (strain ATCC 17025 / ATH 2.4.3) (Rhodobacter sphaeroides)

Sub-pathway: dinitrogen from nitrate
Step 2 of 4: Copper-containing nitrite reductase, gene nirK (Rsph17025_1595), UniProt Q53239, EC 1.7.2.1
  nitric oxide + Fe(III)-[cytochrome c] + H2O = Fe(II)-[cytochrome c] + nitrite + 2 H(+) [RHEA:15233]
  Cofactors: Cu(2+), Cu(+), FAD
  Location: Periplasm

Pathway: nitrate reduction (denitrification) (nitrogen metabolism) in Cereibacter sphaeroides (strain ATCC 17025 / ATH 2.4.3) (Rhodobacter sphaeroides).
